# C-type lectin receptor signaling pathway
KEGG reference pathway map04625
Class: Organismal Systems > Immune system

C-type lectin receptors (CLRs) are a large superfamily of proteins characterized by the presence of one or more C-type lectin-like domains (CTLDs). CLRs function as pattern-recognition receptors (PRRs) for pathogen-derived ligands in dendric cells, macrophages, neutrophils, etc., such as Dectin-1 and Dectin-2 for recognition of fungi-derived B-glucan and high mannose-type carbohydrates. Upon ligand binding, CLRs stimulate intracellular signaling cascades that induce the production of inflammatory cytokines and chemokines, consequently triggering innate and adaptive immunity to pathogens.

Interactions and regulation:
RELA binds RELB.
The complex of RELA + RELB induces expression of IL12A/IL12B and IL1B.
1,3-beta-D-Glucan activates CLEC7A.
CLEC7A binds SYK and LSP1.
LSP1 indirectly activates HRAS group (HRAS, KRAS, NRAS, MRAS, RRAS, RRAS2) by phosphorylation.
HRAS group activates RAF1.
RAF1 activates RELA by phosphorylation.
SYK activates PLCG2.
SYK binds PTPN11.
SYK indirectly activates MAP3K14 by phosphorylation.
PLCG2 activates D-myo-Inositol 1,4,5-trisphosphate and Diacylglycerol.
D-myo-Inositol 1,4,5-trisphosphate activates ITPR1/ITPR2/ITPR3.
MAP3K14 activates IKBKA by phosphorylation.
IKBKA activates NFKB2 by phosphorylation.
Calcium cation activates CALM.
CALM activates PPP3C/PPP3R.
PPP3C/PPP3R activates NFATC1 group (NFATC1, NFATC2, NFATC3, NFATC4) by dephosphorylation.
The complex of NLRP3 + PYCARD activates CASP1.
RELB binds NFKB2.
NFATC1 group induces expression of IL2, IL10, EGR2/EGR3 and PTGS2.
D-Mannose activates CLEC6A.
CLEC6A binds FCER1G.
FCER1G binds SYK.
SYK activates CARD9.
CARD9 binds BCL10.
BCL10 binds MALT1.
D-Mannose activates CLEC4L_M.
CLEC4L_M binds LSP1.
LSP1 binds ARHGEF12.
LSP1 indirectly activates SRC.
ARHGEF12 activates HRAS group and RHOA.
RHOA indirectly activates PAK1.
PAK1 activates RAF1 by phosphorylation.
RAF1 binds KSR1 and PLK3.
RELA binds NFKB1.
SRC activates RAF1 by phosphorylation.
CBLB inhibits CLEC7A, SYK and CLEC6A by ubiquitination.
PRKCD activates ERK.
PRKCD activates CARD9 by phosphorylation.
ERK indirectly activates Hydrogen peroxide/Hydroxyl radical.
Hydrogen peroxide/Hydroxyl radical activates NLRP3.
NLRP3 binds PYCARD.
The complex of CARD9 + BCL10 + MALT1 activates the complex of IKBKG + IKBKA/IKBKB, P38, JNK and ERK.
ERK activates JUN by phosphorylation.
JNK activates JUN by phosphorylation.
P38 activates JUN by phosphorylation.
The complex of IKBKG + IKBKA/IKBKB phosphorylates NFKBIA.
NFKBIA dissociates from the complex of NFKB1 + RELA.
The complex of CARD9 + BCL10 + MALT1 activates CASP8, the complex of IKBKG + IKBKA/IKBKB, P38, JNK and ERK.
CASP8 binds PYCARD.
The complex of IKBKG + IKBKA/IKBKB phosphorylates NFKBIA.
NFKBIA dissociates from the complex of NFKB1 + RELA.
IKBKG binds IKBKA/IKBKB.
JUN induces expression of IL12A/IL12B.
The complex of NFKB1 + RELA induces expression of IL1B, TNF, IL6, IL12A/IL12B, IL10 and IL23A.
L-Fucose activates CLEC4L_M.
LSP1 binds IKBKE and CYLD.
IKBKE activates STAT1 by phosphorylation.
IKBKE inhibits CYLD by phosphorylation.
CYLD inhibits BCL3.
MAPKAPK2 activates LSP1 by phosphorylation.
The complex of NFKB1 + RELA induces expression of IL6, IL10 and IL12A/IL12B.
IRF9 binds STAT1.
STAT1 binds STAT2.
The complex of NFKB1 + RELA induces expression of IL6, IL23A, IL1B and TNF.
The complex of STAT2 + STAT1 + IRF9 induces expression of IL17D.
Mycobacterial trehalose dimycolate activates CLEC4E.
CLEC4E binds FCER1G.
D-Mannose activates CLEC4E.
Mycobacterial trehalose dimycolate activates CLEC4D.
CLEC4D binds FCER1G.
The complex of CARD9 + BCL10 + MALT1 activates the complex of IKBKG + IKBKA/IKBKB.
The complex of CARD9 + BCL10 + MALT1 indirectly activates PIK3CA_B_D/PIK3R1_2_3.
PIK3CA_B_D/PIK3R1_2_3 indirectly activates AKT.
AKT activates MDM2 by phosphorylation.
The complex of IKBKG + IKBKA/IKBKB phosphorylates NFKBIA.
NFKBIA dissociates from the complex of NFKB1 + RELA.
MDM2 binds IRF1.
BCL3 binds NFKB1.
The complex of BCL3 + NFKB1 induces expression of IL10, CCL17 and CCL22.
The complex of BCL3 + NFKB1 represses expression of IL6, IL12A/IL12B and IL23A.
The complex of MDM2 + IRF1 represses expression of IL12A/IL12B.
CLEC4E binds CLEC4D.
Rhodocytin activates CLEC1B.
CLEC1B binds SYK.
FCER1G binds CLEC4D.
The complex of CARD9 + BCL10 + MALT1 activates the complex of IKBKG + IKBKA/IKBKB.
NFKB1 binds RELA.
The complex of NFKB1 + RELA induces expression of IL6, IL23A, IL12A/IL12B and IL1B.
NFATC1 group induces expression of IL17D.

Orthologs on the map:
phosphatidylinositol-4,5-bisphosphate 3-kinase catalytic subunit alpha/beta/delta (PIK3CA_B_D, K00922) [EC 2.7.1.153]: human PIK3CA, PIK3CB, PIK3CD, PIK3CG
caspase 1 (CASP1, K01370) [EC 3.4.22.36]: human CASP1
calmodulin (CALM, K02183): human CALML6, CALML5, CALM1, CALM2, CALM3, CALML3, CALML4; budding yeast CMD1
nuclear factor NF-kappa-B p105 subunit (NFKB1, K02580): human NFKB1
phosphoinositide-3-kinase regulatory subunit alpha/beta/delta (PIK3R1_2_3, K02649): human P3R3URF-PIK3R3, PIK3R5, PIK3R1, PIK3R2, PIK3R3
GTPase HRas (HRAS, K02833): human HRAS
tumor necrosis factor superfamily, member 2 (TNF, TNFA, K03156): human TNF
serine/threonine-protein phosphatase 2B catalytic subunit (PPP3C, CNA, K04348) [EC 3.1.3.16]: human PPP3CA, PPP3CB, PPP3CC; budding yeast CNA1, CMP2
RAF proto-oncogene serine/threonine-protein kinase (RAF1, K04366) [EC 2.7.11.1]: human RAF1
mitogen-activated protein kinase 1/3 (ERK, MAPK1_3, K04371) [EC 2.7.11.24]: human MAPK1, MAPK3; budding yeast FUS3, KSS1
caspase 8 (CASP8, K04398) [EC 3.4.22.61]: human CASP8
p21-activated kinase 1 (PAK1, K04409) [EC 2.7.11.1]: human PAK1; budding yeast STE20
mitogen-activated protein kinase 8/9/10 (c-Jun N-terminal kinase) (JNK, K04440) [EC 2.7.11.24]: human MAPK8, MAPK9, MAPK10
p38 MAP kinase (P38, K04441) [EC 2.7.11.24]: human MAPK14, MAPK11, MAPK13, MAPK12; budding yeast HOG1
mitogen-activated protein kinase-activated protein kinase 2 (MAPKAPK2, K04443) [EC 2.7.11.1]: human MAPKAPK2
nuclear factor of activated T-cells, cytoplasmic 1 (NFATC1, NFAT2, K04446): human NFAT5, NFATC1, NFATC2, NFATC3, NFATC4
transcription factor AP-1 (JUN, K04448): human JUN
RAC serine/threonine-protein kinase (AKT, K04456) [EC 2.7.11.1]: human AKT3, AKT1, AKT2
mitogen-activated protein kinase kinase kinase 14 (MAP3K14, NIK, K04466) [EC 2.7.11.25]: human MAP3K14
inhibitor of nuclear factor kappa-B kinase subunit alpha (IKBKA, IKKA, K04467) [EC 2.7.11.10]: human CHUK
nuclear factor of kappa light polypeptide gene enhancer in B-cells 2 (NFKB2, K04469): human NFKB2
Ras homolog gene family, member A (RHOA, K04513): human RHOA; budding yeast RHO1
interleukin 1 beta (IL1B, K04519): human IL1B
interferon regulatory factor 9 (IRF9, ISGF3G, K04693): human IRF9
NF-kappa-B inhibitor alpha (NFKBIA, K04734): human NFKBIA
transcription factor p65 (RELA, K04735): human RELA
inositol 1,4,5-triphosphate receptor type 1 (ITPR1, K04958): human ITPR1
inositol 1,4,5-triphosphate receptor type 2 (ITPR2, K04959): human ITPR2
inositol 1,4,5-triphosphate receptor type 3 (ITPR3, K04960): human ITPR3
interleukin 6 (IL6, K05405): human IL6
interleukin 12A (IL12A, K05406): human IL12A
interleukin 12B (IL12B, K05425): human IL12B
interleukin 23 subunit alpha (IL23A, K05426): human IL23A
interleukin 2 (IL2, K05429): human IL2
interleukin 10 (IL10, CSIF, K05443): human IL10
interleukin 17D (IL17D, IL27, K05492): human IL17D
tyrosine-protein kinase Src (SRC, K05704) [EC 2.7.10.2]: human SRC
spleen tyrosine kinase (SYK, K05855) [EC 2.7.10.2]: human SYK
phosphatidylinositol phospholipase C, gamma-2 (PLCG2, K05859) [EC 3.1.4.11]: human PLCG2
novel protein kinase C delta type (PRKCD, K06068) [EC 2.7.11.13]: human PRKCD, PRKCE, PRKCH, PRKCQ
serine/threonine-protein phosphatase 2B regulatory subunit (PPP3R, CNB, K06268): human CHP1, PPP3R1, PPP3R2, CHP2; budding yeast CNB1
C-type lectin domain family 4 member L/M (CLEC4L_M, DC-SIGN, K06563): human CLEC4M, CD209
E3 ubiquitin-protein ligase Mdm2 (MDM2, K06643) [EC 2.3.2.27]: human MDM2
inhibitor of nuclear factor kappa-B kinase subunit beta (IKBKB, IKKB, K07209) [EC 2.7.11.10]: human IKBKB
inhibitor of nuclear factor kappa-B kinase subunit gamma (IKBKG, IKKG, K07210): human IKBKG
inhibitor of nuclear factor kappa-B kinase subunit epsilon (IKBKE, IKKE, K07211) [EC 2.7.11.10]: human IKBKE
tyrosine-protein phosphatase non-receptor type 11 (PTPN11, SHP2, K07293) [EC 3.1.3.48]: human PTPN11
B-cell CLL/lymphoma 10 (BCL10, K07368): human BCL10
mucosa-associated lymphoid tissue lymphoma translocation protein 1 (MALT1, K07369) [EC 3.4.22.-]: human MALT1
Rho guanine nucleotide exchange factor 12 (ARHGEF12, LARG, K07532): human ARHGEF12
GTPase KRas (KRAS, KRAS2, K07827): human KRAS; budding yeast RAS2, RAS1
GTPase NRas (NRAS, K07828): human NRAS
Ras-related protein R-Ras (RRAS, K07829): human RRAS
Ras-related protein R-Ras2 (RRAS2, TC21, K07830): human RRAS2
Ras-related protein M-Ras (MRAS, K07831): human MRAS
high affinity immunoglobulin epsilon receptor subunit gamma (FCER1G, K07983): human FCER1G
ubiquitin carboxyl-terminal hydrolase CYLD (CYLD, USLP2, K08601) [EC 3.4.19.12]: human CYLD
polo-like kinase 3 (PLK3, CNK, K08862) [EC 2.7.11.21]: human PLK3
transcription factor RelB (RELB, K09253): human RELB
B-cell CLL/lymphoma 3 protein (BCL3, K09258): human BCL3
interferon regulatory factor 1 (IRF1, K09444): human IRF1
C-type lectin domain family 4 member D (CLEC4D, MCL, K10058): human CLEC4D
C-type lectin domain family 4 member E (CLEC4E, MINCLE, K10059): human CLEC4E
C-type lectin domain family 1 member B (CLEC1B, K10070): human CLEC1B
C-type lectin domain family 7 member A (CLEC7A, DECTIN1, K10074): human CLEC7A
signal transducer and activator of transcription 1 (STAT1, K11220): human STAT1
signal transducer and activator of transcription 2 (STAT2, K11221): human STAT2
prostaglandin-endoperoxide synthase 2 (PTGS2, COX2, K11987) [EC 1.14.99.1]: human PTGS2
early growth response protein 2 (EGR2, K12496): human EGR2
early growth response protein 3 (EGR3, K12497): human EGR3
caspase recruitment domain-containing protein 9 (CARD9, K12794): human CARD9
apoptosis-associated speck-like protein containing a CARD (PYCARD, ASC, K12799): human PYCARD
NACHT, LRR and PYD domains-containing protein 3 (NLRP3, PYPAF1, K12800): human NLRP3
lymphocyte-specific protein 1 (LSP1, K14957): human LSP1
kinase suppressor of Ras 1 (KSR1, K14958): human KSR1
nuclear factor of activated T-cells, cytoplasmic 2 (NFATC2, NFAT1, K17332): human NFATC2
nuclear factor of activated T-cells, cytoplasmic 3 (NFATC3, NFAT4, K17333): human NFATC3
nuclear factor of activated T-cells, cytoplasmic 4 (NFATC4, NFAT3, K17334): human NFATC4
C-type lectin domain family 6 member A (CLEC6A, DECTIN2, K17514): human CLEC6A
C-C motif chemokine 17 (CCL17, K21083): human CCL17
C-C motif chemokine 22 (CCL22, K21095): human CCL22
E3 ubiquitin-protein ligase CBL-B (CBLB, K22517) [EC 2.3.2.27]: human CBLB

Compounds:
Hydrogen peroxide (C00027)
Calcium cation (C00076)
D-Mannose (C00159)
Diacylglycerol (C00165)
Prostaglandin E2 (C00584)
1,3-beta-D-Glucan (C00965)
L-Fucose (C01019)
D-myo-Inositol 1,4,5-trisphosphate (C01245)
Hydroxyl radical (C16844)
Mycobacterial trehalose dimycolate (C21790)
Rhodocytin (C21791)
Mannose-capped lipoarabinomannan (G13115)

Related pathways:
Lipoarabinomannan (LAM) biosynthesis (map00571)
Th1 and Th2 cell differentiation (map04658)
Th17 cell differentiation (map04659)

References:
Geijtenbeek TB and Gringhuis SI. C-type lectin receptors in the control of T helper cell differentiation. Nat Rev Immunol 16:433-48 (2016) doi:10.1038/nri.2016.55
Hajishengallis G and Lambris JD. Microbial manipulation of receptor crosstalk in innate immunity. Nat Rev Immunol 11:187-200 (2011) doi:10.1038/nri2918
Iliev ID and Leonardi I. Fungal dysbiosis: immunity and interactions at mucosal barriers. Nat Rev Immunol 17:635-646 (2017) doi:10.1038/nri.2017.55
Richardson MB and Williams SJ. MCL and Mincle: C-Type Lectin Receptors That Sense Damaged Self and Pathogen-Associated Molecular Patterns. Front Immunol 5:288 (2014) doi:10.3389/fimmu.2014.00288
Vautier S et al. C-type lectin receptors and cytokines in fungal immunity. Cytokine 58:89-99 (2012) doi:10.1016/j.cyto.2011.08.031
Gauglitz GG et al. Host defence against Candida albicans and the role of pattern-recognition receptors. Acta Derm Venereol 92:291-8 (2012) doi:10.2340/00015555-1250
Cunha C et al. DAMP signaling in fungal infections and diseases. Front Immunol 3:286 (2012) doi:10.3389/fimmu.2012.00286
Tang J et al. Regulation of C-Type Lectin Receptor-Mediated Antifungal Immunity. Front Immunol 9:123 (2018) doi:10.3389/fimmu.2018.00123
Mayer S et al. C-type lectins: their network and roles in pathogen recognition and immunity. Histochem Cell Biol 147:223-237 (2017) doi:10.1007/s00418-016-1523-7
Plato A et al. C-type lectin-like receptors of the dectin-1 cluster: ligands and signaling pathways. Int Rev Immunol 32:134-56 (2013) doi:10.3109/08830185.2013.777065
Dupaul-Chicoine J and Saleh M. A new path to IL-1beta production controlled by caspase-8. Nat Immunol 13:211-2 (2012) doi:10.1038/ni.2241
Batbayar S et al. Immunomodulation of Fungal beta-Glucan in Host Defense Signaling by Dectin-1. Biomol Ther (Seoul) 20:433-45 (2012) doi:10.4062/biomolther.2012.20.5.433
Bendickova K et al. Calcineurin-NFAT signalling in myeloid leucocytes: new prospects and pitfalls in immunosuppressive therapy. EMBO Mol Med 9:990-999 (2017) doi:10.15252/emmm.201707698
den Dunnen J et al. Innate signaling by the C-type lectin DC-SIGN dictates immune responses. Cancer Immunol Immunother 58:1149-57 (2009) doi:10.1007/s00262-008-0615-1
Marakalala MJ and Ndlovu H. Signaling C-type lectin receptors in antimycobacterial immunity. PLoS Pathog 13:e1006333 (2017) doi:10.1371/journal.ppat.1006333
Gringhuis SI et al. Fucose-specific DC-SIGN signalling directs T helper cell type-2 responses via IKKepsilon- and CYLD-dependent Bcl3 activation. Nat Commun 5:3898 (2014) doi:10.1038/ncomms4898
Geijtenbeek TB and Gringhuis SI. Signalling through C-type lectin receptors: shaping immune responses. Nat Rev Immunol 9:465-79 (2009) doi:10.1038/nri2569
Gringhuis SI et al. Dectin-1 directs T helper cell differentiation by controlling noncanonical NF-kappaB activation through Raf-1 and Syk. Nat Immunol 10:203-13 (2009) doi:10.1038/ni.1692
PubMed ids linked to this entry: 18998127, 19122653, 19521399, 21350579, 21924922, 22170181, 22344277, 22973279, 23570314, 24009832, 24867235, 25002863, 27291962, 27999992, 28604735, 28606994, 28640912, 29449845
